Pyruvate dehydrogenase complex

Organism: Arabidopsis thaliana

Reactions catalysed:
Pyruvic acid + Coenzyme A + NAD => Acetyl-CoA + Carbon dioxide + NADH

Subunits:
Pyruvate dehydrogenase E1 component subunit alpha-1, mitochondrial (E1 ALPHA, UniProt P52901), 60 copies, EC 1.2.4.1. The pyruvate dehydrogenase complex catalyzes the overall conversion of pyruvate to acetyl-CoA and CO(2). It contains multiple copies of three enzymatic components: pyruvate dehydrogenase (E1), dihydrolipoamide acetyltransferase (E2) and lipoamide dehydrogenase (E3).
Pyruvate dehydrogenase E1 component subunit alpha-2, mitochondrial (IAR4, UniProt Q8H1Y0), 60 copies, EC 1.2.4.1. The pyruvate dehydrogenase complex catalyzes the overall conversion of pyruvate to acetyl-CoA and CO(2). It contains multiple copies of three enzymatic components: pyruvate dehydrogenase (E1), dihydrolipoamide acetyltransferase (E2) and lipoamide dehydrogenase (E3).